Pathway figure: Hypothesized regulatory pathway for DT acquisition in perilla seeds
Paper: ABA-GA antagonism and modular gene networks cooperatively drive acquisition of desiccation tolerance in perilla seeds. Xiaohuan Yang, et al. Front Plant Sci. 2025;16(NA). PMC12325373, F10
Text mining of the figure suggests these Homo sapiens genes: CAT

Caption: The hypothesized regulatory pathway for DT acquisition in perilla seeds. The diagram shows three main modules: the energy supply module (green), which provides dynamic energy through processes such as respiration and photosynthesis; the osmotic protection module (blue), which stabilizes the cell membrane and osmotic regulation through LEA proteins and vacuoles; and the redox balance module (orange), which defends against oxidative stress through antioxidants such as superoxide dismutase (SOD). These processes are regulated by desiccation tolerance signals (ABA and GA) and core regulatory factors from the BBX family
